Ectonucleoside triphosphate diphosphohydrolase 8 (gene ENTPD8, UniProt A0JND9, BMDBP00156)

Organism: Bos taurus
Type: enzyme
EC: 3.6.1.5
Specific function: Canalicular ectonucleoside NTPDase responsible for the main hepatic NTPDase activity. Ectonucleoside NTPDases catalyze the hydrolysis of gamma- and beta-phosphate residues of nucleotides, playing a central role in concentration of extracellular nucleotides. Has activity toward ATP, ADP, UTP and UDP, but not toward AMP (By similarity).

Reactions
Guanosine triphosphate + Water => Guanosine diphosphate + Hydrogen phosphate
IDP + Water => Inosinic acid + Hydrogen phosphate
Inosine triphosphate + Water => IDP + Hydrogen phosphate

Pathways
Purine Metabolism (SMP0087239)

Associated metabolites
Calcium; Phosphate